# RAD9A
Organism: Homo sapiens
Identifier: Q99638
Protein name: Cell cycle checkpoint control protein RAD9A

Regulation collected from pathway and interaction resources:
1. CSNK2A1 (Casein kinase II subunit alpha) acts on RAD9A [HPRD, PhosphoSite, iPTMnet, phosphoELM; PMID 12709442, 12734188, 20545769, 20724438, 20858457, 22925454, 25091155, 25454945, 26088138, 26658951]
2. TOPBP1 (DNA topoisomerase 2-binding protein 1) activates RAD9A [BioGRID, DIP, HINT, HPRD, Lit-BM-17, SPIKE, Wang; PMID 12941802, 17575048, 20724438, 22925454, 11395493, 17006541, 20545769, 26088138, 30295604, 19652550]
3. ABL1 (Tyrosine-protein kinase ABL1) inhibits (majority of sources) or activates RAD9A [ACSN, Cui2007, HPRD, HPRD-phos, PhosphoPoint, PhosphoSite, RLIMS-P, SIGNOR, SPIKE, SignaLink3, Wang, iPTMnet, phosphoELM; PMID 11971963, 12628935, 12709442, 15459660, 21051857, 21199784, 21435002, 20841568, 23331499]
4. RAD17 (Cell cycle checkpoint protein RAD17) activates RAD9A [Cui2007, HINT, HPRD, SPIKE, Wang; PMID 12578958, 19535328, 20424596, 27387238, 35271311, 35819203, 10884395, 18082599, 16189514]
5. CDK1 (Cyclin-dependent kinase 1) activates RAD9A [HPRD, PhosphoSite, SIGNOR, iPTMnet, phosphoELM; PMID 12709442, 12734188, 18940270, 20021694, 23028682, 24098381, 26860083]
6. ATM (Serine-protein kinase ATM) activates RAD9A [HINT, HPRD, HPRD-phos, NCI-PID, NetworKIN, PhosphoPoint, PhosphoSite, REACH, RLIMS-P, SIGNOR, SPIKE, Sparser, Wang, iPTMnet, phosphoELM; PMID 11278446, 12709442, 18669648, 17570479, 22453082, 26658951]
7. TLK1 (Serine/threonine-protein kinase tousled-like 1) activates RAD9A [HPRD, PhosphoSite, REACH, RLIMS-P, SIGNOR, iPTMnet, phosphoELM; PMID 18940270, 24376897, 26658951]
8. CHEK2 (Serine/threonine-protein kinase Chk2) acts on RAD9A [HPRD, PhosphoPoint, SPIKE; PMID 12049741, 16189514]
9. CDK2 (Cyclin-dependent kinase 2) acts on RAD9A [HPRD, PhosphoSite, SIGNOR, iPTMnet, phosphoELM; PMID 23028682]
10. CHEK1 (Serine/threonine-protein kinase Chk1) activates RAD9A [SIGNOR; PMID 26658951]
11. Signalling regulators without a cited paper, each acts on RAD9A: A0A173G4P4 [iPTMnet]
12. Signalling regulators without a cited paper, each activates RAD9A: ATR, TREX1 [Wang]; RAD18 [SPIKE]
13. Signalling regulators without a cited paper, each inhibits RAD9A: YWHAZ [Wang]
14. YBX1 (Y-box-binding protein 1) induces transcription of RAD9A [TRRUST, DoRothEA confidence D; PMID 20596676]
15. Phosphorylation at Tyr28 by ABL1 [HPRD, KEA, PhosphoSite, RLIMS-P, SIGNOR, phosphoELM; PMID 11971963]
16. Phosphorylation at Ser272 by ATM [HPRD, KEA, NCI-PID, PhosphoSite, REACH, RLIMS-P, SIGNOR, Sparser, phosphoELM; PMID 11278446, 12709442, 18669648, 17570479, 22453082, 26658951]
17. Phosphorylation at Ser277 by CDK1 [HPRD, KEA, PhosphoSite, SIGNOR, phosphoELM; PMID 12709442, 12734188]
18. Phosphorylation at Thr292 by CDK1 [HPRD, KEA, PhosphoSite, SIGNOR, phosphoELM; PMID 12734188]
19. Phosphorylation at Ser328 by CDK1 [HPRD, KEA, PhosphoSite, SIGNOR, phosphoELM; PMID 12709442, 12734188]; TLK1 [HPRD, PhosphoSite, RLIMS-P, SIGNOR, phosphoELM; PMID 18940270, 24376897]; CDK2 [HPRD, PhosphoSite, SIGNOR, phosphoELM; PMID 23028682]; CCNA2 [HPRD, PhosphoSite, SIGNOR, phosphoELM; PMID 23028682]
20. Phosphorylation at Ser336 by CDK1 [HPRD, KEA, PhosphoSite, SIGNOR, phosphoELM; PMID 12709442, 12734188]
21. Phosphorylation at Ser341 by CSNK2A1 [HPRD, PhosphoSite, phosphoELM]
22. Phosphorylation at Thr355 by CDK1 [HPRD, KEA, PhosphoSite, SIGNOR, phosphoELM; PMID 12709442, 12734188]; TLK1 [HPRD, PhosphoSite, REACH, RLIMS-P, SIGNOR, phosphoELM; PMID 24376897, 26658951]
23. Phosphorylation at Ser387 by CSNK2A1 [HPRD, PhosphoSite, phosphoELM]
24. Binding partners, no direction known: AR [HPRD, Lit-BM-17, SPIKE; PMID 14966297, 16713569]; CLSPN [HPRD, Wang; PMID 12766152]; DNAJC7 [HPRD, SPIKE; PMID 11573955, 16189514]; HDAC1 [HPRD, SPIKE; PMID 10846170, 16189514]; HUS1 [Cui2007, HINT, HPRD, HuRI, IntAct, Lit-BM-17, SPIKE, Wang; PMID 10359610, 10777662, 11573955, 11907025, 14611806, 14624239, 15314187, 15897895, 19446481, 19464297, 19535328, 26088138, 31776186, 33961781, 35271311, 35819203, 36841485, 38354779, 9872989, 32296183, 11994305, 26186194, 16189514]; HUS1B [HINT, HPRD; PMID 11944979, 14611806, 33961781]; PCNA [DIP, HINT, HPRD, SPIKE; PMID 12400013, 11994305, 16189514]; RAD1 [Cui2007, HINT, IntAct, SPIKE, Wang; PMID 10359610, 10777662, 11907025, 14611806, 15314187, 19446481, 19464297, 19535328, 26088138, 31776186, 33961781, 35271311, 35819203, 36841485, 38354779, 16189514]; RFC2 [HINT, Wang; PMID 35271311, 35819203]; RPA1 [BioGRID, HINT, HPRD, Wang; PMID 15897895, 18936170, 37668474]; RPA2 [HPRD, Wang; PMID 15897895]

Intercellular roles and location: intracellular
SignaLink pathways: Receptor tyrosine kinase